Apotransferrin (Homo sapiens): relations recorded in Recon X
Pathway Commons derived these pairs by rule from the database's reactions. Any PMIDs belong to those reactions, and may not test the pair.

Apotransferrin is produced from L-alanine [PMID 911815, 10049700, 10574970, 11389679, 11557028, 11564694 and 4 more]; L-argininium(1+) [PMID 911815, 10049700, 10574970, 11389679, 11557028, 11564694 and 4 more]; L-asparagine [PMID 911815, 10049700, 10574970, 11389679, 11557028, 11564694 and 4 more]; L-aspartate(1-) [PMID 911815, 10049700, 10574970, 11389679, 11557028, 11564694 and 4 more]; L-cysteine [PMID 911815, 10049700, 10574970, 11389679, 11557028, 11564694 and 4 more]; L-glutamate(1-) [PMID 911815, 10049700, 10574970, 11389679, 11557028, 11564694 and 4 more]; L-glutamine [PMID 911815, 10049700, 10574970, 11389679, 11557028, 11564694 and 4 more]; L-histidine [PMID 911815, 10049700, 10574970, 11389679, 11557028, 11564694 and 4 more]; L-isoleucine [PMID 911815, 10049700, 10574970, 11389679, 11557028, 11564694 and 4 more]; L-leucine [PMID 911815, 10049700, 10574970, 11389679, 11557028, 11564694 and 4 more]; L-lysinium(1+) [PMID 911815, 10049700, 10574970, 11389679, 11557028, 11564694 and 4 more]; L-methionine [PMID 911815, 10049700, 10574970, 11389679, 11557028, 11564694 and 4 more]; L-phenylalanine [PMID 911815, 10049700, 10574970, 11389679, 11557028, 11564694 and 4 more]; L-proline [PMID 911815, 10049700, 10574970, 11389679, 11557028, 11564694 and 4 more]; L-serine [PMID 911815, 10049700, 10574970, 11389679, 11557028, 11564694 and 4 more]; L-threonine [PMID 911815, 10049700, 10574970, 11389679, 11557028, 11564694 and 4 more]; L-tryptophan [PMID 911815, 10049700, 10574970, 11389679, 11557028, 11564694 and 4 more]; L-tyrosine [PMID 911815, 10049700, 10574970, 11389679, 11557028, 11564694 and 4 more]; L-valine [PMID 911815, 10049700, 10574970, 11389679, 11557028, 11564694 and 4 more]; glycine [PMID 911815, 10049700, 10574970, 11389679, 11557028, 11564694 and 4 more].
Apotransferrin is used to produce L-alanine [PMID 17466261]; L-argininium(1+) [PMID 17466261]; L-asparagine [PMID 17466261]; L-aspartate(1-) [PMID 17466261]; L-cysteine [PMID 17466261]; L-glutamate(1-) [PMID 17466261]; L-glutamine [PMID 17466261]; L-histidine [PMID 17466261]; L-isoleucine [PMID 17466261]; L-leucine [PMID 17466261]; L-lysinium(1+) [PMID 17466261]; L-methionine [PMID 17466261]; L-phenylalanine [PMID 17466261]; L-proline [PMID 17466261]; L-serine [PMID 17466261]; L-threonine [PMID 17466261]; L-tryptophan [PMID 17466261]; L-tyrosine [PMID 17466261]; L-valine [PMID 17466261]; glycine [PMID 17466261].